Relations of Homo sapiens PIGC in Recon X, through Pathway Commons
Pathway Commons derived these pairs by rule from the database's reactions. Any PMIDs belong to those reactions, and may not test the pair.

PIGC catalyses a step that follows the step catalysed by CDIPT [PMID 2425833, 7680492, 8110188, 8193350, 8407896, 8806613 and 11 more]; GALE [PMID 7680492, 8193350, 8407896, 8806613, 9325057, 9463366 and 5 more]; PLD2 [PMID 3135804, 7680492, 8193350, 8407896, 8806613, 9325057 and 6 more]; SLC35D2 [PMID 7680492, 8193350, 8407896, 8806613, 9325057, 9463366 and 7 more]; UAP1 [PMID 7680492, 8025165, 8193350, 8407896, 8806613, 8900170 and 11 more]; UAP1L1 [PMID 7680492, 8193350, 8407896, 8806613, 9325057, 9463366 and 6 more].
PIGC catalyses a step that precedes the step catalysed by CMPK1 [PMID 7680492, 8193350, 8407896, 8806613, 9325057, 9463366 and 7 more]; NME1 [PMID 7680492, 8193350, 8407896, 8806613, 9325057, 9463366 and 6 more]; NME2 [PMID 7680492, 8193350, 8407896, 8806613, 9325057, 9463366 and 6 more]; NME3 [PMID 7680492, 8193350, 8407896, 8806613, 9325057, 9463366 and 5 more]; NME6 [PMID 7680492, 8193350, 8407896, 8806613, 9325057, 9463366 and 5 more]; PIGL [PMID 7680492, 8193350, 8407896, 8806613, 8900170, 9325057 and 11 more]; RRM1 [PMID 7680492, 8193350, 8407896, 8806613, 9325057, 9463366 and 7 more]; RRM2 [PMID 7680492, 8193350, 8407896, 8806613, 9325057, 9463366 and 7 more]; SI [PMID 7680492, 8193350, 8407896, 8806613, 9325057, 9463366 and 6 more].
PIGC controls consumption of 1-phosphatidyl-1D-myo-inositol(1-) [PMID 7680492, 8193350, 8407896, 8806613, 8900170, 9325057 and 8 more]; UDP-N-acetyl-alpha-D-glucosamine(2-) [PMID 7680492, 8193350, 8407896, 8806613, 8900170, 9325057 and 8 more].
PIGC controls production of 6-(N-acetyl-alpha-D-glucosaminyl)-1-phosphatidyl-1D-myo-inositol(1-) [PMID 7680492, 8193350, 8407896, 8806613, 8900170, 9325057 and 8 more]; UDP(3-) [PMID 7680492, 8193350, 8407896, 8806613, 8900170, 9325057 and 8 more].
PIGC is in a complex with DPM2 [PMID 10944123, 14681455, 16162815, 32156170]; PIGA [PMID 9463366, 10944123, 14681455, 16162815, 32156170]; PIGH [PMID 9463366, 10944123, 14681455, 16162815, 32156170]; PIGP [PMID 10944123, 14681455, 16162815, 32156170]; PIGQ [PMID 9463366, 10944123, 14681455, 16162815, 32156170].